arhgef3 (ZFIN:ZDB-GENE-050208-773)
GO-CAM causal activity model. Organism: Danio rerio.

Annotated activities:
- arhgef3 acts causally upstream of or within hemopoiesis [PMID 22139419]
- arhgef3 acts causally upstream of or within myeloid cell development [PMID 22139419]